Reaction: L-Glutamine + 4-Methylthio-2-oxobutanoate <-> L-Methionine + 2-Oxoglutaramate (SABIO-RK)

Rattus norvegicus: glutamine---pyruvate transaminase (EC 2.6.1.15).
  L-Glutamine + 4-Methylthio-2-oxobutanoate => 2-Oxoglutaramate + L-Methionine; rate law Michaelis-Menten; pH 8.4, 37 °C; Keq 69 ± 20, concentration(L-Glutamine) 0.02 M, concentration(4-Methylthio-2-oxobutanoate) 0 to 0.02 M, Km(4-Methylthio-2-oxobutanoate) 0.0032 M, Keq 0.21 ± 0.06, Vmax 0.0003111 mol s^-1 g^-1
  2-Oxoglutaramate + L-Methionine => L-Glutamine + 4-Methylthio-2-oxobutanoate; rate law Michaelis-Menten; pH 8.4, 37 °C; concentration(L-Methionine) 0 to 0.02 M, Km(L-Methionine) 0.0019 M, concentration(2-Oxoglutaramate) 0.08 M, Vmax 1.861e-05 mol s^-1 g^-1